Type: peptide

Targets:
- Y1 receptor [Npy1r] (agonist, full agonist; pKi 7.8; rat; PMID 9145427)
- Y2 receptor [NPY2R] (agonist, full agonist; pKi 8.6-8.7; human; PMID 8632753, 7592910)
- Y4 receptor [NPY4R] (agonist, full agonist; pKi 6.9; human; PMID 7493937)
- Y4 receptor [Npy4r] (agonist, full agonist; pKi 6.3-8.2; rat; PMID 9145427, 9210181)
- Y5 receptor [NPY5R] (agonist, full agonist; pKi 7.3; human; PMID 8824284)
- Y5 receptor [Npy5r] (agonist, full agonist; pKi 7.7; rat; PMID 8824284)

Ligand: NPY-(13-36) (pig)